Metals, Heavy
Lamellidens marginalis, Comparative Toxicogenomics Database, MeSH D019216

Effects on cell and tissue processes:
- Metals, Heavy results in decreased acetylcholinesterase activity, in Muscles (PMID 28537033)
- [Metals, Heavy results in decreased acetylcholinesterase activity] which results in decreased hydrolysis of Acetylcholine, in Muscles (PMID 28537033)
- [Metals, Heavy results in increased glutathione transferase activity] which results in increased glutathione derivative biosynthetic process, in Muscles (PMID 28537033)
- Metals, Heavy results in increased glutathione transferase activity, in Muscles (PMID 28537033)
- [Metals, Heavy results in increased L-lactate dehydrogenase activity] which results in increased lactate biosynthetic process from pyruvate, in Muscles (PMID 28537033)
- Metals, Heavy results in increased lipid oxidation, in Muscles (PMID 28537033)
- [Metals, Heavy results in increased lipid oxidation] which results in increased abundance of Thiobarbituric Acid Reactive Substances, in Muscles (PMID 28537033)
- Metals, Heavy results in increased L-lactate dehydrogenase activity, in Muscles (PMID 28537033)
- Metals, Heavy results in increased positive regulation of catalase activity, in Muscles (PMID 28537033)
- Metals, Heavy results in increased positive regulation of malate dehydrogenase (decarboxylating) (NADP+) activity, in Muscles (PMID 28537033)
- Metals, Heavy results in increased positive regulation of superoxide dismutase activity, in Muscles (PMID 28537033)
- Metals, Heavy results in increased transaminase activity, in Muscles (PMID 28537033)
- [Metals, Heavy results in increased transaminase activity] which results in increased chemical synthesis of Oxaloacetic Acid, in Muscles (PMID 28537033)
- [Metals, Heavy results in increased transaminase activity] which results in increased chemical synthesis of Pyruvic Acid, in Muscles (PMID 28537033)
